LexA - Micrococcineae
Micrococcineae, RegPrecise 3

Biological process: SOS response
Effector: DNA damage
Regulator family: LexA
Regulator type: Transcription factor
Regulation mode: repressor
Genomes: Brevibacterium linens BL2 (7 genes); Leifsonia xyli subsp. xyli str. CTCB07 (5 genes); Renibacterium salmoninarum ATCC 33209 (8 genes); Arthrobacter aurescens TC1 (10 genes); Arthrobacter sp. FB24 (10 genes); Janibacter sp. HTCC2649 (6 genes); Kocuria rhizophila DC2201 (4 genes); Clavibacter michiganensis subsp. michiganensis NCPPB 382 (4 genes); Brachybacterium faecium DSM 4810 (9 genes); Arthrobacter chlorophenolicus A6 (10 genes); Beutenbergia cavernae DSM 12333 (7 genes); Jonesia denitrificans DSM 20603 (8 genes)
Most common sites: TCGAATATCTGTTCGG, TAGAACAAATGTTTGA, TAGAACACATATTCGA, TCGAAGAAGTTTTCGA, TAGAACACTAGTTCGA, TCGAACACGTGTTCGA

Regulated gene orthologs, most conserved first:
- lexA (SOS-response repressor and protease LexA (EC 3.4.21.88)): 11 of 12 genomes (BlinB01003436, Lxx15880, RSal33209_0733, AAur_1602, Arth_1468, JNB_00180, KRH_15760, CMM_2018, Bfae_10620, Achl_1470, Jden_1054)
- recA (Recombinase A): 11 of 12 genomes (Lxx16030, RSal33209_0722, AAur_1594, Arth_1460, JNB_05200, KRH_15840, CMM_2025, Bfae_10530, Achl_1462, Bcav_2448, Jden_1041)
- recX (Regulatory protein RecX): 9 of 12 genomes (RSal33209_0723, AAur_1595, Arth_1461, JNB_05195, KRH_15830, Bfae_10540, Achl_1463, Bcav_2447, Jden_1042)
- splB (DNA repair photolyase): 8 of 12 genomes (BlinB01001502, Lxx03480, AAur_1619, Arth_1485, CMM_0905, Bfae_28900, Achl_1488, Bcav_2004)
- uvrA (Excinuclease ABC, subunit A): 8 of 12 genomes (Lxx11470, RSal33209_2279, AAur_2080, Arth_2079, Bfae_15150, Achl_1820, Bcav_2178, Jden_1251)
- dnaE (DNA polymerase III alpha subunit (EC 2.7.7.7)): 7 of 12 genomes (BlinB01003613, AAur_2310, Arth_2318, JNB_01680, KRH_11560, CMM_1518, Achl_2044)
- uvrC (Excinuclease ABC, subunit C): 7 of 12 genomes (Lxx11480, RSal33209_2276, AAur_2083, Arth_2082, Bfae_15160, Achl_1823, Jden_1252)
- Achl_2045 (Conserved hypothetical protein): 6 of 12 genomes (BlinB01003614, RSal33209_3492, AAur_2311, Arth_2319, JNB_01670, Achl_2045)
- imuA (Predicted RecA/RadA recombinase): 4 of 12 genomes (BlinB01000045, Bfae_15760, Bcav_2289, Jden_1185)
- imuB (DNA polymerase-like protein PA0670): 4 of 12 genomes (BlinB01000044, Bfae_15750, Bcav_2288, Jden_1186)
- dnaE2 (DNA polymerase III alpha subunit (EC 2.7.7.7)): 4 of 12 genomes (BlinB01000043, Bfae_15740, Bcav_2287, Jden_1187)
- PF00702 (Putative phosphatase, HAD family): 4 of 12 genomes (RSal33209_2278, AAur_2081, Arth_2080, Achl_1821)
- PF01553 (Putative acyltransferase): 4 of 12 genomes (RSal33209_2277, AAur_2082, Arth_2081, Achl_1822)
- JNB_01675 (Conserved hypothetical protein): 1 of 12 genomes (JNB_01675)
